MNXR147795: ATP:acylglycerol 3-phosphotransferase

Reaction: ATP + Glyceride = ADP + 1-Acyl-sn-glycerol 3-phosphate
Not balanced or not checked.
Compounds:
- ATP (MNXM3; chebi:30616), C10H12N5O13P3, charge -4, SMILES NC1=NC=NC2=C1N=CN2[C@@H]1O[C@H](COP(=O)([O-])OP(=O)([O-])OP(=O)([O-])[O-])[C@@H](O)[C@H]1O
- Glyceride (MNXM733610; seedM:cpd01297), C4H7O4*, charge 0, SMILES [*]C(=O)OCC(O)CO
- ADP (MNXM40333; chebi:456216), C10H12N5O10P2, charge -3, SMILES NC1=NC=NC2=C1N=CN2[C@@H]1O[C@H](COP(=O)([O-])OP(=O)([O-])[O-])[C@@H](O)[C@H]1O
- 1-Acyl-sn-glycerol 3-phosphate (MNXM728511; seedM:cpd00517), C4H6O7P*, charge -2, SMILES [*]C(=O)OC[C@@H](O)COP(=O)([O-])[O-]
EC numbers: 2.7.1.94 (acylglycerol kinase)

The same reaction in each source database:
- ModelSEED rxn01992 (ATP:acylglycerol 3-phosphotransferase; R02757): ATP + H+ + Glyceride = ADP + 1-Acyl-sn-glycerol 3-phosphate
